cGMP-inhibited 3',5'-cyclic phosphodiesterase A
KEGG ortholog K19021
Symbol: PDE3A
EC: 3.1.4.17

[Reactions catalysed]
  3',5'-Cyclic AMP + H2O <=> AMP (R00191)
  3',5'-Cyclic GMP + H2O <=> GMP (R01234)

[Pathways]
  Purine metabolism (map00230)
  Metabolic pathways (map01100)
  cGMP-PKG signaling pathway (map04022)
  cAMP signaling pathway (map04024)
  Renin secretion (map04924)
  Morphine addiction (map05032)

[Diseases]
  Brachydactyly (H00482)

[Functional classification]
  Enzymes > 3. Hydrolases > 3.1  Acting on ester bonds > 3.1.4  Phosphoric-diester hydrolases > 3.1.4.17  3',5'-cyclic-nucleotide phosphodiesterase

[Genes in model organisms]
  Homo sapiens (human): PDE3A
  Mus musculus (house mouse): Pde3a
  Caenorhabditis elegans (nematode): pde-3
  Rattus norvegicus (rat): Pde3a
  Danio rerio (zebrafish): pde3a

[Cross-references]
  GO: 0004119

[References]
  Shitsukawa K et al. Cloning and characterization of the cyclic guanosine monophosphate-inhibited phosphodiesterase PDE3A expressed in mouse oocyte. Biol Reprod 65:188-96 (2001) doi:10.1095/biolreprod65.1.188
